MNXR203475: reaction in the MetaNetX namespace

Reaction: UDP (MNXM1102128) + mogroside VX (MNXM1411955) + H(+) (MNXM1) = UDP-alpha-D-glucose (MNXM1364019) + siamenoside I (MNXM1410076)
Mass and charge balanced.
Compounds:
- UDP (MNXM1102128; chebi:58223), C9H11N2O12P2, charge -3, SMILES O=C1C=CN([C@@H]2O[C@H](COP(=O)([O-])OP(=O)([O-])[O-])[C@@H](O)[C@H]2O)C(=O)N1
- mogroside VX (MNXM1411955; chebi:232054), C60H102O29, charge 0, SMILES C[C@H](CC[C@@H](O[C@@H]1O[C@H](CO[C@@H]2O[C@H](CO)[C@@H](O)[C@H](O)[C@H]2O)[C@@H](O)[C@H](O)[C@H]1O[C@@H]1O[C@H](CO)[C@@H](O)[C@H](O)[C@H]1O)C(C)(C)O)[C@H]1CC[C@@]2(C)[C@@H]3CC=C4[C@@H](CC[C@H](O[C@@H]5O[C@H](CO)[C@@H](O)[C@H](O)[C@H]5O[C@@H]5O[C@H](CO)[C@@H](O)[C@H](O)[C@H]5O)C4(C)C)[C@]3(C)[C@H](O)C[C@]12C
- H(+) (MNXM1; mnx:PROTON), H, charge 1, SMILES [H+]
- UDP-alpha-D-glucose (MNXM1364019; chebi:58885), C15H22N2O17P2, charge -2, SMILES O=C1C=CN([C@@H]2O[C@H](COP(=O)([O-])OP(=O)([O-])O[C@H]3O[C@H](CO)[C@@H](O)[C@H](O)[C@H]3O)[C@@H](O)[C@H]2O)C(=O)N1
- siamenoside I (MNXM1410076; chebi:228908), C54H92O24, charge 0, SMILES C[C@H](CC[C@@H](O[C@@H]1O[C@H](CO[C@@H]2O[C@H](CO)[C@@H](O)[C@H](O)[C@H]2O)[C@@H](O)[C@H](O)[C@H]1O[C@@H]1O[C@H](CO)[C@@H](O)[C@H](O)[C@H]1O)C(C)(C)O)[C@H]1CC[C@@]2(C)[C@@H]3CC=C4[C@@H](CC[C@H](O[C@@H]5O[C@H](CO)[C@@H](O)[C@H](O)[C@H]5O)C4(C)C)[C@]3(C)[C@H](O)C[C@]12C

The same reaction in each source database:
- Rhea 81975: siamenoside I + UDP-alpha-D-glucose = mogroside VX + UDP + H(+)
